NR4A2 (nuclear receptor subfamily 4, group A, member 2)
Signalling relations curated in SPIKE. Organism: Homo sapiens.

- Upstream: MIR19A inhibits (-) NR4A2. Luciferase activity assay [Tsai 2010, PMID 19885849]
- Upstream: MIR217 inhibits (-) NR4A2. Luciferase activity assay [Tsai 2010, PMID 19885849]
- Upstream: MIR302D inhibits (-) NR4A2. Luciferase activity assay [Tsai 2010, PMID 19885849]
- Upstream: MIR372 inhibits (-) NR4A2. Luciferase activity assay [Tsai 2010, PMID 19885849]
- Interacts with: RXRA (IP) [PMID 16189514]; RXRB (IP) [PMID 16189514]; PSMA3 (IP) [PMID 16713569]; PSMC5 (IP) [PMID 16713569]; RARA [PMID 7705655]; RARB [PMID 7705655]